Endoplasmic reticulum (ER) stress and unfolded protein response (UPR) in ER, mitochondria, and mitochondria-associated ER membranes (MAMs)
The role of mitochondria-endoplasmic reticulum crosstalk in colorectal cancer. Lanshu Xiao, et al. Genes Dis. 2026 Jan;13(1). PMC12509762, F5

Endoplasmic reticulum (ER) stress and unfolded protein response (UPR) in ER, mitochondria, and mitochondria-associated ER membranes (MAMs). (A) ER stress and UPR in physiology. During ER stress, the competitive binding of unfolded or misfolded proteins to immunoglobulin heavy chain binding protein (BiP) displaces it from inositol-requiring enzyme 1 (IRE1), protein kinase R-like endoplasmic reticulum kinase (PERK), and activating transcription factor 6 (ATF6), leading to the activation of downstream signaling pathways. Mitochondrial fusion protein 2 (MFN2) directly interacts with PERK within the MAMs, acting as a tether. Under ER stress, IRE1 interacts with sigma-1 receptor (Sig-1R), promoting dimerization and facilitating Ca2+ transfer to the mitochondria through inositol 1,4,5-trisphosphate receptor (IP3R)-mediated mechanisms. (B) ER stress and therapy targets in colorectal cancer (CRC). ATPase family AAA domain-containing protein 3A (ATAD3A) stabilizes the folding of BiP to alleviate ER stress and promote cancer cell survival. Proliferator-activated receptor-gamma coactivator 1-α (PGC-1α) is highly expressed in 5-fluorouracil-resistant CRC cells and attenuates ER stress in 5-fluorouracil-resistant CRC cells, inhibiting cell apoptosis. Allyl isothiocyanate (AITC) induces ER stress by up-regulating ATF6, leading to cytosolic Ca2+ release, thereby modulating the apoptotic signaling pathway activated by the mitochondrial pathway. 2α,3α,24-Thrihydroxyurs-12-en-28-oicacid (TEOA) increases glucose-regulated protein 78 (GRP78) expression, promotes PERK and eukaryotic translation initiation factor-2α (eIF2α) phosphorylation, leading to up-regulation of C/EBP homologous protein (CHOP) expression. Oleander leaf phenol extract (PEOL) increases intracellular Ca2+ levels and CHOP expression in CRC cells, triggering ER stress-induced apoptosis. Jolkinolide B (JB), melatonin, ciclopirox (CPX), and 5, 3′-dihydroxy-3, 7, 4′-triethoxyflavone (TEF) influence Ca2+ homeostasis, leading to ER stress and cell death in CRC. The orange figure indicates overexpression. The blue figure indicates underexpression

Automatic matches of the figure's words to Homo sapiens gene names (unchecked): ATF6, MCU, MFN2, TEF, PGC, EIF2A, ATAD3A
